PID complex
Homo sapiens, CORUM

PID complex-mediated repression of p53 transactivation functions acts, in part, through deacetylation of p53 at the C terminus. Experiments show that PID is involved in the regulation of p53-mediated growth arrest and apoptosis.

Functions: nucleus; protein acetylation; protein deacetylation; protein modification process; regulation of DNA-binding transcription factor activity
Cell line: HeLa cells
Purification: anti tag coimmunoprecipitation
Reference: PMID 11099047

Subunits (5):
- CHD4 (chromodomain helicase DNA binding protein 4): Chromodomain-helicase-DNA-binding protein 4
- HDAC1 (histone deacetylase 1): Histone deacetylase 1
- MBD3 (methyl-CpG binding domain protein 3): Methyl-CpG-binding domain protein 3
- MTA2 (metastasis associated 1 family member 2): Metastasis-associated protein MTA2
- RBBP4 (RB binding protein 4, chromatin remodeling factor): Histone-binding protein RBBP4
